# L-lysine 6-oxidase
EC 1.4.3.20
Class: Oxidoreductases > Acting on the CH-NH2 group of donors > With oxygen as acceptor
Systematic name: L-lysine:oxygen 6-oxidoreductase (deaminating)
Also called: L-lysine-epsilon-oxidase; Lod; LodA; marinocine

Reaction
  L-lysine + O2 + H2O = (S)-2-amino-6-oxohexanoate + H2O2 + NH3

Reactions in KEGG
  L-Lysine + Oxygen + H2O <=> L-2-Aminoadipate 6-semialdehyde + Hydrogen peroxide + Ammonia (R07598)

Substrates
  L-lysine; O2; H2O

Products
  (S)-2-amino-6-oxohexanoate; H2O2; NH3

Comment
  Differs from EC 1.4.3.13, protein-lysine 6-oxidase, by using free L-lysine rather than the protein-bound form. N2-Acetyl-L-lysine is also a substrate, but N6-acetyl-L-lysine, which has an acetyl group at position 6, is not a substrate. Also acts on L-ornithine, D-lysine and 4-hydroxy-L-lysine, but more slowly. The amines cadaverine and putrescine are not substrates [2].

Orthologs
  L-lysine 6-oxidase (lodA, K17831)

History
  EC 1.4.3.20 created 2006, modified 2011

References
  Lucas-Elio P et al. The antimicrobial activity of marinocine, synthesized by Marinomonas mediterranea, is due to hydrogen peroxide generated by its lysine oxidase activity. J Bacteriol 188:2493-501 (2006) PMID:16547036
  Gomez D et al. A novel type of lysine oxidase: L-lysine-epsilon-oxidase. Biochim Biophys Acta 1764:1577-85 (2006) PMID:17030025
